Pathway figure: In-silico chemical screening of VEGFA inhibitors with CDKN1A activation properties
Paper: Correction: Kim et al. Transcriptomic Analysis of Air–Liquid Interface Culture in Human Lung Organoids Reveals Regulators of Epithelial Differentiation. Cells 2024, 13, 1991. Jieun Kim, et al. Cells. 2026 Feb;15(3). PMC12896954, F5
Automatic matches of the figure's words to Homo sapiens gene names (unchecked): SHH, BMP4, CXCR4, IL17A, MMP1, STAT3, HIF1A, CREB1, BCL2, FOXO3, TP53, CYCS, CASP3, VEGFA, CDKN1A, KDM5B, ANGPT2, EPHA2, CCND1, RB1, CCNE1, GRB2, SOS1

Caption: In-silico chemical screening of VEGFA inhibitors with CDKN1A activation properties. (A) The GRN network in Figure 4E was extended by adding genes from the KEGG pathway. (B) Upstream chemicals predicted as present in ALIEX basal vs. O1 basal and ALIEX secretory vs. O1 secretory DE results that regulate any of the 8 target genes (VEGFA, CDKN1A, HIF1A, BMP4, CXCR4, EPHA2, CASP3, and KDM5B). * indicates a chemical that downregulates VEGFA and upregulates CDKN1A. (C) GRN graph summarizing the regulatory effects of selected chemicals on the target genes
